WNK4: pathway-derived functional interactions
Reactome functional interaction network. Organism: Homo sapiens.

- WNK4 acts on [activation] NEDD4L, RAF1, RPS27A, SCNN1A, SCNN1B, SCNN1D, SCNN1G, SGK1, SGK2, SGK3, TSC22D3, UBA52, UBB, UBC, WWP1.